Relations of Homo sapiens ASPH in Comparative Toxicogenomics Database, through Pathway Commons
Pathway Commons computed the links between genes from records about chemicals. Many just mean that two genes share a chemical or a treatment in the cited papers.

ASPH has its expression controlled by INS [PMID 28628672]; NOG [PMID 27188386]; PPARA [PMID 19710929].
ASPH has its state changed by CXCL8 [PMID 25435355, 28238931]; HSPA1A [PMID 25435355, 31730894].
ASPH is affected by 17beta-estradiol [PMID 19619570, 20660070, 21185374, 22574217]; 2,3,7,8-tetrachlorodibenzodioxine [PMID 19619570, 21570461, 22574217]; 3-isobutyl-1-methyl-7H-xanthine [PMID 28628672]; 4,4'-sulfonyldiphenol [PMID 28628672]; Arsenic [PMID 25304211]; Bisphenol B [PMID 34186270]; CGP 52608 [PMID 28238834]; Copper [PMID 20971185]; FR900359 [PMID 37730182]; N(alpha)-methyl-L-tryptophan [PMID 31054353]; Resveratrol [PMID 23557933, 25888808]; Silver [PMID 26014281]; all-trans-retinoic acid [PMID 21934132, 33167477]; aristolochic acid A [PMID 33212167]; avobenzone [PMID 31016361]; benzatropine [PMID 34122009]; benzo[a]pyrene [PMID 21871943, 22228805, 25435355, 26238291, 27901495]; bisphenol A [PMID 25181051, 30903817, 31601247, 37567409, 37664457]; calcitriol [PMID 21592394]; cannabidiol [PMID 34122009]; clozapine [PMID 34122009]; cobalt dichloride [PMID 19376846]; copper(II) sulfate [PMID 19549813]; cyclosporin A [PMID 20106945, 25562108]; dexamethasone [PMID 28628672].
ASPH is affected by dimethylarsinous acid [PMID 23487506]; dorsomorphin [PMID 27188386]; doxorubicin [PMID 28940058, 29803840]; ethyl methanesulfonate [PMID 23649840]; fonofos [PMID 22847954]; formaldehyde [PMID 23649840]; fulvestrant [PMID 31601247]; haloperidol [PMID 34122009]; hydralazine [PMID 17183730]; indometacin [PMID 28628672]; isoflavones [PMID 17374662]; ivermectin [PMID 32959892]; lead diacetate [PMID 22839698]; lead(0) [PMID 22313790]; methyl methanesulfonate [PMID 23649840]; methylparaben [PMID 31745603]; naphthoquinone [PMID 23811387]; paracetamol [PMID 22230336, 33387578]; parathion [PMID 22847954]; phenylmercury acetate [PMID 26272509, 27188386]; pirinixic acid [PMID 19710929]; progesterone [PMID 20660070]; quercetin [PMID 21632981]; ribonucleotide; succimer [PMID 26378955].
ASPH is affected by sulforaphane [PMID 31838189]; sunitinib [PMID 31533062]; temozolomide [PMID 31758290]; terbufos [PMID 22847954]; tert-butyl hydroperoxide [PMID 15336504]; testosterone [PMID 21592394]; trichostatin A [PMID 24935251]; valproic acid [PMID 17183730, 23179753, 25979313, 28001369, 29154799].
ASPH is in a complex with RORA.